ZNF581 (zinc finger protein 581)
Signalling relations curated in SPIKE. Organism: Homo sapiens.

Interacts with: TRIM23 (IP) [PMID 16189514]; PLSCR1 (IP) [PMID 16189514, 16713569]; LZTS2 (IP) [PMID 16189514, 16713569]; NAA10 (Y2H) [PMID 16189514]; HNRNPC (IP) [PMID 16189514]; DAZAP2 (IP) [PMID 16189514, 16713569]; RBPMS (IP) [PMID 16189514, 16713569]; MDFI (IP) [PMID 16189514, 16713569]; KRTAP4-12 (IP) [PMID 16189514, 16713569]